# GABRG1 protein (gene GABRG1, UniProt A6QQP6, BMDBP01844)

Organism: Bos taurus
Type: enzyme
General function: Involved in extracellular ligand-gated ion channel acti

## Associated metabolites
Chlorine